Organism: Arabidopsis thaliana
Source: AraCyc 15.0

Steps:
1. glucobrassicin + oxygen + NADPH + H+ => 4-hydroxyglucobrassicin + NADP+ + H2O (EC 1.14.13)
   enzyme: monooxygenase, encoded by AT5G36220.1, AT5G67310.1; evidence: computational
   enzyme: CYP81F3 monooxygenase, encoded by AT4G37400.1; evidence: experimental, PMID 21317374
   enzyme: AT2G23220, encoded by AT2G23220.1; evidence: computational
   enzyme: AT4G37320, encoded by AT4G37320.1; evidence: computational
   enzyme: AT2G23190, encoded by AT2G23190.1; evidence: computational
   enzyme: CYP81F1 monooxygenase, encoded by AT4G37430.1; evidence: experimental, PMID 21317374
   enzyme: AT1G66540, encoded by AT1G66540.1; evidence: computational
   enzyme: CYP81F2 monooxygenase, encoded by AT5G57220.1; evidence: experimental, PMID 19293369. Note: Mutant metabolite profiling data, as well as in vitro enzyme assay data, indicated enzyme activity with indolylmethylglucosinolate. Only 4-hydroxy-3-indolylmethylglucosinolate was detected as a product in the enzyme assay. The accumulation of 4-hydroxy-3-indolylmethylglucosinolate was significantly less in the CYP81F2 knockout mutant. Neither 1-hydroxy-3-indolylmethylglucosinolate nor its further methylated product 1-methoxy-3-indolylmethylglucosinolate was affected in the mutant, suggesting another enzyme is responsible for the analogy reaction converting indolylmethylglucosinolate to 1-hydroxy-3-indolylmethylglucosinolate.
2. S-adenosyl-L-methionine + 4-hydroxyglucobrassicin => 4-methyoxyglucobrassicin + S-adenosyl-L-homocysteine + H+ (EC 2.1.1)
   enzyme: indole glucosinolate methyltransferase, encoded by AT1G21100.1, AT1G21120.1; evidence: experimental, PMID 21317374
   enzyme: O-methyltransferase, encoded by AT1G76790.1, AT1G21130.1, AT1G77530.1, AT5G37170.1, AT1G21110.1, AT5G53810.1; evidence: computational
   enzyme: AT1G21120.2, encoded by AT1G21120.2; evidence: computational
3. 4-methyoxyglucobrassicin + H2O => 4-methoxy-3-indolylmethyl glucosinolate aglycone + D-glucopyranose + H+ (EC 3.2.1.147)
   enzyme: 4-methoxy-3-indolylmethylglucosinolate glucohydrolase, encoded by PEN2 (AT2G44490.1); evidence: experimental, PMID 19095900
4. 4-methoxy-3-indolylmethyl glucosinolate aglycone => 4-methoxy-3-indolylmethylisothiocyanate + sulfate (spontaneous)
5. 4-methoxy-3-indolylmethylisothiocyanate + glutathione => 4-methoxy-3-indolylmethylisothiocyanate-glutathione (EC 2.5.1)
   no enzyme is linked to this step in the database
6. 4-methoxy-3-indolylmethylisothiocyanate-glutathione + 2 H2O => 4-methoxy-3-indolylmethylamine + raphanusamate + L-glutamate + glycine
   no enzyme is linked to this step in the database
7. glucobrassicin + H2O => indol-3-yl-acetothiohydroxamate-O-sulfonate + D-glucopyranose + H+ (EC 3.2.1.147)
   enzyme: indol-3-ylmethylglucosinolate glucohydrolase, encoded by PEN2 (AT2G44490.1); evidence: experimental, PMID 19095900
8. indol-3-yl-acetothiohydroxamate-O-sulfonate => indolylmethylisothiocyanate + sulfate (spontaneous)
9. indolylmethylisothiocyanate + glutathione => indol-3-ylmethylisothiocyanate-glutathione (EC 2.5.1.18)
   no enzyme is linked to this step in the database
10. indol-3-ylmethylisothiocyanate-glutathione + 2 H2O => 3-aminomethylindole + raphanusamate + L-glutamate + glycine
   no enzyme is linked to this step in the database

Genes (18): CYP81D1, CYP81F3, CYP81D6, CYP81D5, CYP81D7, CYP91A2, AT1G66540, CYP81G1, CYP81F2, IGMT1, IGMT5, IGMT2, IGMT4, AT1G77530, AT5G37170, IGMT3, AT5G53810, PEN2

This is the pathway indole glucosinolate activation (intact plant cell)

Identifier: PWYQT-4477
Synonyms: indole glucosinolate breakdown (intact plant cell); indole glucosinolate breakdown (the PEN2 pathway); glucosinolate activation; glucosinolate degradation
Pathway class: Glucosinolate Activation
Evidence: experimental
References: PMID 19095900

Summary:
Glucosinolates are beta-thio-glucosides. They are found prominently in the order Capparales, which includes cabbage, mustard, oilseed rape, broccoli, and the model plant Arabidopsis. In addition to be responsible for the typical sharp taste and odor of many glucosinolate-producing plants, glucosinolates play an important role in plant defense. In plant herbivore defense, upon insect chewing on the plant tissues, glucosinolates are hydrolyzed and broken down to toxic compounds by the myrosinase (beta-thioglucoside glucohydrolase) system. In this process, bioactive isothiocyanate, simple nitrile and epithionitrile are produced from aliphatic glucosinolates, whereas, only isothiocyante and simple nitrile are produced from indole glucosinolates [PMID 18346197]. Additionally, indole glucosinolates can be hydrolyzed in vivo in living plant cells by the specific myrosinase PEN2-dependent pathway. The hydrolysis products in the PEN2- pathway are different from the insect chewing induced indole glucosinolate degradation indole glucosinolate activation (herbivore attack), and are found bioactive in broad-spectrum antifungal defense [PMID 19095900].
